A compound

[Properties]
  Formula: C15H10O7
  Exact mass: 302.0427
  Mol weight: 302.23

[Classification]
  Lipids > PK  Polyketides > PK12 Flavonoids > PK1211 Flavones and Flavonols
  Phytochemical compounds > Flavonoids > Flavonoids > Flavones

Name of this compound: Isoetin
KEGG compound C10079
Also called: 5,7,2',4',5'-Pentahydroxyflavone

[Cross-references]
  CAS: 1621-84-7
  PubChem: 12265
  ChEBI: 6006
  LIPIDMAPS: LMPK12110940
  KNApSAcK: C00001054
  J-GLOBAL: J398.729I
